Organism: Xenopus tropicalis (Western clawed frog) (Silurana tropicalis)

Sub-pathway: L-ascorbate from UDP-alpha-D-glucuronate
Step 3 of 4: Regucalcin, gene rgn, UniProt Q6DF62, EC 3.1.1.17
  D-glucono-1,5-lactone + H2O = D-gluconate + H(+) [RHEA:10440]
  Cofactors: Zn(2+), Mn(2+), Ca(2+), Mg(2+)
  Location: Cytoplasm
  Function: Gluconolactonase with low activity towards other sugar lactones, including gulonolactone and galactonolactone. Catalyzes a key step in ascorbic acid (vitamin C) biosynthesis. Can also hydrolyze diisopropyl phosphorofluoridate and phenylacetate (in vitro). Calcium-binding protein. Modulates Ca(2+) signaling, and Ca(2+)-dependent cellular processes and enzyme activities (By similarity).

Pathway: L-ascorbate biosynthesis via UDP-alpha-D-glucuronate pathway (cofactor biosynthesis) in Xenopus tropicalis (Western clawed frog) (Silurana tropicalis).
